One subsystem of OptFlux repository model iBP722, a genome-scale metabolic model of an organism that the file does not name: 2 reactions and 1 gene.
The model file names no subsystems; reactions are grouped by the subsystem or pathway that their identifiers have in BiGG, VMH, KEGG or MetaCyc, so a group may be only a fragment of its pathway.

1. Palmitate:CoA ligase (AMP-forming), EC 6.2.1.3
   Hexadecanoic acid + ATP + CoA <-> AMP + Diphosphate + Palmitoyl-CoA  (cytosol)
   Genes: Asuc_1110

2. fatty-acid--CoA ligase (octadecanoate), EC 6.2.1.3
   Octadecanoic acid + ATP + CoA <-> AMP + Diphosphate + Stearoyl-CoA  (cytosol)
   Genes: Asuc_1110

Subsystem: Fatty acid activation